# Camoensine
KEGG compound C10758

[Properties]
  Formula: C14H18N2O
  Exact mass: 230.1419
  Mol weight: 230.31

[Classification]
  Phytochemical compounds > Alkaloids > Alkaloids derived from lysine > Quinolizidine alkaloids

[Cross-references]
  CAS: 58845-83-3
  PubChem: 12941
  KNApSAcK: C00002215
  NIKKAJI: J2.779.400I
